Salicylaldehyde (cpd03709) in ModelSEED biochemistry

formula C7H6O2, charge 0, mass 122.0; SMILES O=Cc1ccccc1O; InChIKey SMQUZDBALVYZAC-UHFFFAOYSA-N

Synonyms: 2-Hydroxybenzaldehyde; 2-hydroxybenzaldehyde; Salicylaldehyd; Salizylaldehyd; o-Hydroxybenzaldehyde; o-formylphenol; salicylal

KEGG C06202; MetaCyc SALICYLALDEHYDE; ChEBI 16008

Formed in:
- NAD + Saligenin <=> NADH + H+ + Salicylaldehyde (rxn12298)
- Benzaldehyde => Salicylaldehyde (rxn22721)
- ATP + NADPH + H+ + SALC <=> NADP + PPi + AMP + Salicylaldehyde (rxn56617)
Consumed in:
- H2O + NAD + Salicylaldehyde => NADH + 2 H+ + SALC (rxn02107, EC 1.2.1.-, 1.2.1.65)
- Pyruvate + Salicylaldehyde <=> H2O + trans-O-Hydroxybenzylidenepyruvate (rxn03484, EC 4.1.2.45, 4.2.1.-)
- Salicylaldehyde + Donor-H2 <=> Saligenin + Acceptor (rxn22713, EC 1.-.-.-)
- H2O + NADP + Salicylaldehyde => NADPH + 2 H+ + SALC (rxn37855)
- Salicylaldehyde + UDP-GLUCOSE => UDP + H+ + 2-formylphenyl beta-D-glucopyranoside (rxn43924)
- H2O + O2 + Salicylaldehyde => H2O2 + H+ + SALC (rxn54591)
- UDP-glucose + Salicylaldehyde => UDP + H+ + 2-formylphenyl beta-D-glucopyranoside (rxn60663)